Acitretin
Rattus norvegicus, Comparative Toxicogenomics Database, MeSH D017255

Acitretin results in decreased expression of protein:
- Slc25a5 (PMID 23384448)

Effects on cell and tissue processes:
- Acitretin results in increased positive regulation of DNA-binding transcription factor activity, in Pituitary Gland, Cell Line, Tumor (PMID 31566444)
